An enzyme

## Reaction
* ATP + alpha-D-ribose 1,5-bisphosphate = ADP + 5-phospho-alpha-D-ribose 1-diphosphate

## Reactions in KEGG
* D-Ribose 1,5-bisphosphate + ATP <=> 5-Phospho-alpha-D-ribose 1-diphosphate + ADP (R06836)

## Substrates
* ATP; alpha-D-ribose 1,5-bisphosphate

## Products
* ADP; 5-phospho-alpha-D-ribose 1-diphosphate

## Pathways
* Pentose phosphate pathway (map00030)
* Metabolic pathways (map01100)

Name of this enzyme: ribose 1,5-bisphosphate phosphokinase
EC 2.7.4.23
Class: Transferases > Transferring phosphorus-containing groups > Phosphotransferases with a phosphate group as acceptor
Systematic name: ATP:alpha-D-ribose-1,5-bisphosphate phosphotransferase
Also called: ribose 1,5-bisphosphokinase; PhnN; ATP:ribose-1,5-bisphosphate phosphotransferase

## Comment
* This enzyme, found in NAD supression mutants of Escherichia coli, synthesizes 5-phospho-alpha-D-ribose 1-diphosphate (PRPP) without the participation of EC 2.7.6.1, ribose-phosphate diphosphokinase. Ribose, ribose 1-phosphate and ribose 5-phosphate are not substrates, and GTP cannot act as a phosphate donor.

## Orthologs
* ribose 1,5-bisphosphokinase (phnN, K05774): E. coli phnN

## History
* EC 2.7.4.23 created 2006

## References
* Hove-Jensen B et al. Escherichia coli phnN, encoding ribose 1,5-bisphosphokinase activity (phosphoribosyl diphosphate forming): dual role in phosphonate degradation and NAD biosynthesis pathways. J Bacteriol 185:2793-801 (2003) PMID:12700258
